One subsystem of Imam2013 - Metabolic network in Rhodobacter sphaeroides (iRsp1140) (BioModels MODEL1304240000), a genome-scale metabolic model of Cereibacter sphaeroides: 4 reactions and 7 genes.

1. glucose-1-phosphate thymidylyltransferase
   dTTP + D-Glucose1-phosphate + H ⇌ Diphosphate + dTDP-glucose  (cytosol)
   Genes: RSP_3848

2. dTDP-glucose 4,6-dehydratase
   dTDP-glucose → 4,6-Dideoxy-4-oxo-dTDP-D-glucose + H2O  (cytosol)
   Genes: RSP_3844 or RSP_0514 or RSP_0160

3. dTDP-4-dehydrorhamnose 3,5-epimerase
   4,6-Dideoxy-4-oxo-dTDP-D-glucose ⇌ dTDP-4-dehydro-6-deoxy-L-mannose  (cytosol)
   Genes: RSP_0024 or RSP_3843

4. dTDP-4-dehydrorhamnose reductase
   dTDP-4-dehydro-6-deoxy-L-mannose + NADPH + H ⇌ dTDP-6-deoxy-L-mannose + NADP  (cytosol)
   Genes: RSP_3845

Subsystem: Polyketide sugar unit biosynthesis